# Ezrin/Radixin/Moesin-binding Phosphoprotein 50 (EBP50)
Organism: Homo sapiens
Source: TCDB, family

Members (15):
1. APBA1, APBA2, DLG1, DLG4, F6V107, GOPC, GRIP1, MAGI2, NHERF1, NHERF2, NOS1, SDCBP, SYNJ2BP, TJP1, TJP3